Reaction: H2O + N-Decanoyl-L-homoserine lactone <-> N-Decanoyl-L-homoserine (SABIO-RK)

Bacillus thuringiensis: quorum-quenching N-acyl-homoserine lactonase (EC 3.1.1.81), aiiA (A3FJ64). Source: Mechanism of the quorum-quenching lactonase (AiiA) from Bacillus thuringiensis. 2. Substrate modeling and active site mutations (PMID 18627130).
  - N-Decanoyl-L-homoserine lactone + H2O => N-Decanoyl-L-homoserine; cofactor Co2+
  - H2O + N-Decanoyl-L-homoserine lactone => N-Decanoyl-L-homoserine; cofactor Co2+